Organism: Chlamydia caviae (strain ATCC VR-813 / DSM 19441 / 03DC25 / GPIC) (Chlamydophila caviae)

Sub-pathway: dUMP from dCTP (dUTP route)
Step 1 of 2: dCTP deaminase, gene dcd (CCA_00404), UniProt Q823K6, EC 3.5.4.13
  dCTP + H2O + H(+) = dUTP + NH4(+) [RHEA:22680]
  Evidence for the pathway: by sequence model
Step 2 of 2: Deoxyuridine 5'-triphosphate nucleotidohydrolase, gene dut (CCA_00347), UniProt Q823Q9, EC 3.6.1.23
  dUTP + H2O = dUMP + diphosphate + H(+) [RHEA:10248]
  Cofactors: Mg(2+)
  Function: This enzyme is involved in nucleotide metabolism: it produces dUMP, the immediate precursor of thymidine nucleotides and it decreases the intracellular concentration of dUTP so that uracil cannot be incorporated into DNA.
  Evidence for the pathway: by sequence model

Pathway: dUMP biosynthesis (pyrimidine metabolism) in Chlamydia caviae (strain ATCC VR-813 / DSM 19441 / 03DC25 / GPIC) (Chlamydophila caviae).
